Relations of Homo sapiens SPMIP5 in Comparative Toxicogenomics Database, through Pathway Commons
Gene-to-gene relations here were derived automatically, often by joining two papers through a shared chemical. They need not mean that one gene acts on the other.

SPMIP5 has its expression controlled by NOG [PMID 27188386].
SPMIP5 is affected by 4,4'-sulfonyldiphenol [PMID 31601247]; aristolochic acid A [PMID 33212167]; benzo[a]pyrene [PMID 27901495]; copper(II) sulfate [PMID 19549813]; dorsomorphin [PMID 27188386]; lead(0) [PMID 28903495]; leflunomide [PMID 28988120]; urethane [PMID 28818685]; valproic acid [PMID 23527032]; vorinostat [PMID 27188386].